tRNA thiolation

Organism: Plasmodium falciparum 3D7
Source: Malaria Parasite Metabolic Pathways (MPMP)

Category: Genetic Information Processing > Transcription - RNA modification and degradation

Proteins in the map:
- Isd11 (EC 2.8.1.7): PF3D7_1311000 (protein ISD11, putative)
- Mtu1 (EC 2.1.1.61): PF3D7_1019800 (tRNA methyltransferase, putative)
- Ncs2: PF3D7_1441000 (cytoplasmic tRNA 2-thiolation protein 2, putative)
- Ncs6 (EC 2.7.7.72): PF3D7_0612600 (cytoplasmic tRNA 2-thiolation protein 1, putative)
- Nfs (EC 2.8.1.7): PF3D7_0716600 (cysteine desulfurase)
- Uba4 (EC 2.7.7.-): PF3D7_1365400 (adenylyltransferase and sulfurtransferase uba4, putative)
- Urm1: PF3D7_1138100 (ubiquitin-related modifier 1, putative)
